NrdR - Chloroflexia
Chloroflexia, RegPrecise 3

Biological process: Deoxyribonucleotide biosynthesis
Effector: Deoxyribonucleotides
Regulator family: NrdR
Regulator type: Transcription factor
Regulation mode: repressor
Genomes: Herpetosiphon aurantiacus ATCC 23779 (1 genes); Chloroflexus aggregans DSM 9485 (1 genes); Roseiflexus sp. RS-1 (1 genes); Roseiflexus castenholzii DSM 13941 (1 genes); Chloroflexus sp. Y-400-fl (1 genes)
Most common sites: ATACTATATATTGGAT, ATACCAGATTTGGTGC, GTGCTGGATATGGTAA, ACACTAGATGTAGTAC, GCGCTATATTTAGGAA, ATACCGGATTTAGTTC

Regulated gene orthologs, most conserved first:
- nrdJ (Ribonucleotide reductase of class II (coenzyme B12-dependent) (EC 1.17.4.1)): 3 of 5 genomes (Haur_4766, RoseRS_4577, Rcas_0124)
- nrdJ2 (Ribonucleotide reductase of class II (coenzyme B12-dependent) (EC 1.17.4.1)): 2 of 5 genomes (Cagg_2767, Chy400_1894)
